NUP116 (SGD:S000004650)
GO-CAM causal activity model. Organism: Saccharomyces cerevisiae S288C.

Annotated activities:
- NUP116 acts in nuclear pore organization [PMID 9463388]
- NUP116 acts in protein import into nucleus [PMID 8557738]
- NUP116 acts in tRNA export from nucleus [PMID 9802895]
- NUP116 acts in poly(A)+ mRNA export from nucleus [PMID 8557738]
- NUP116 acts in mRNA export from nucleus [PMID 11104765]
- NUP116 acts in ribosomal large subunit export from nucleus [PMID 11071906]
- NUP116 has structural constituent of nuclear pore [PMID 17418788]
Other statements:
- NUP116 (part of nuclear pore central transport channel) [PMID 18046406]
- NUP116 (part of nuclear pore cytoplasmic filaments) [PMID 14960378]
- NUP116 (part of nuclear pore) [PMID 10684247]
- poly(A)+ mRNA export from nucleus